N,N'-Diacetylchitobiosyldiphosphodolichol
KEGG compound C04537
Also called: Chitobiosyldiphosphodolichol

Properties
* Formula: C36H64N2O17P2(C5H8)n

Reactions
* GDP-mannose + N,N'-Diacetylchitobiosyldiphosphodolichol <=> GDP + alpha-D-Mannosylchitobiosyldiphosphodolichol (R04331, EC 2.4.1.-)
* UDP-N-acetyl-alpha-D-glucosamine + N-Acetyl-D-glucosaminyldiphosphodolichol <=> UDP + N,N'-Diacetylchitobiosyldiphosphodolichol (R04494, EC 2.4.1.141)
* GDP-mannose + N,N'-Diacetylchitobiosyldiphosphodolichol <=> GDP + beta-D-Mannosyldiacetylchitobiosyldiphosphodolichol (R04502, EC 2.4.1.142)

Pathways
* N-Glycan biosynthesis (map00510)
* Metabolic pathways (map01100)

Classification
* Lipids > PR  Prenol lipids > PR03 Polyprenols > PR0309 Dolichol diphosphates

Comment
* Same as: G00002

Cross-references
* PubChem: 7144
* ChEBI: 12427
